11-hydroxy-5,8,12,14-eicosatetraenoic acid
organism not stated, Comparative Toxicogenomics Database, MeSH C027356

Interactions in context:
- HPGD protein results in increased metabolism of 11-hydroxy-5,8,12,14-eicosatetraenoic acid (PMID 21916491)
- HPGD protein results in increased metabolism of 11-hydroxy-5,8,12,14-eicosatetraenoic acid analog (PMID 25586183)
- [HPGD protein results in increased metabolism of 11-hydroxy-5,8,12,14-eicosatetraenoic acid] which results in increased chemical synthesis of 11-oxoeicosatetraenoic acid (PMID 21916491)
- [PTGS2 protein results in increased metabolism of Arachidonic Acid] which results in increased chemical synthesis of 11-hydroxy-5,8,12,14-eicosatetraenoic acid (PMID 21916491)
